Organism: Homo sapiens

Receptors in cell-cell communication lists:
1. HTR1A (5-hydroxytryptamine receptor 1A): listed by OmniPath ligrecextra; PMID 23328530
2. HTR1B (5-hydroxytryptamine receptor 1B): listed by OmniPath ligrecextra; PMID 23328530
3. HTR1D (5-hydroxytryptamine receptor 1D): listed by OmniPath ligrecextra; PMID 23328530
4. HTR1E (5-hydroxytryptamine receptor 1E): listed by OmniPath ligrecextra; PMID 23328530
5. HTR1F (5-hydroxytryptamine receptor 1F): listed by OmniPath ligrecextra; PMID 23328530
6. HTR2A (5-hydroxytryptamine receptor 2A): listed by OmniPath ligrecextra; PMID 23328530
7. HTR2B (5-hydroxytryptamine receptor 2B): listed by OmniPath ligrecextra; PMID 23328530
8. HTR2C (5-hydroxytryptamine receptor 2C): listed by OmniPath ligrecextra; PMID 23328530
9. HTR3A+HTR3B+HTR3C+HTR3D: listed by OmniPath ligrecextra
10. HTR4 (5-hydroxytryptamine receptor 4): listed by OmniPath ligrecextra; PMID 23328530
11. HTR5A (5-hydroxytryptamine receptor 5A): listed by OmniPath ligrecextra; PMID 23328530
12. HTR6 (5-hydroxytryptamine receptor 6): listed by OmniPath ligrecextra; PMID 23328530
13. HTR7 (5-hydroxytryptamine receptor 7): listed by OmniPath ligrecextra; PMID 23328530

Ligand: SLC18A2+TPH2